Relations of Homo sapiens LYPLA1 in HumanCyc, through Pathway Commons
The pairs below are inferred automatically from reactions and complexes. Any citations are for those, not for the pair itself.

LYPLA1 catalyses a step that follows the step catalysed by LCAT; OC90; PLA2G10; PLA2G12A; PLA2G1B [PMID 6352085]; PLA2G2A; PLA2G2D; PLA2G2E; PLA2G2F; PLA2G3; PLA2G4A [PMID 2002059]; PLA2G4B; PLA2G4C; PLA2G4D; PLA2G4E; PLA2G4F; PLA2G5; PLA2G6; PLAAT3 [PMID 22825852]; PLB1; PNPLA8.
LYPLA1 controls consumption of 1-O-acyl-sn-glycero-3-phosphocholine(1+).
LYPLA1 controls production of carboxylic acid anion; choline alfoscerate.